Left side:
- 4,6-dihydroxy-2-(hydroxymethyl)-3-methylbenzoate: CHEBI:167385; formula C9H9O5, charge -1; SMILES Cc1c(O)cc(O)c(C(=O)[O-])c1CO
- H(+) [hydron]: CHEBI:15378; formula H, charge 1; SMILES [H+]
Right side:
- 5,7-dihydroxy-4-methylphthalide: CHEBI:68194; formula C9H8O4, charge 0; SMILES Cc1c(O)cc(O)c2c1COC2=O
- H2O [water]: CHEBI:15377; formula H2O, charge 0; SMILES O
Reaction SMILES (left to right): CC1=C(O)C=C(O)C(C(=O)[O-])=C1CO.[H+]>>C/C1=C(O)/C=C(/O)C2=C1COC2=O.[H]O[H]
Status: approved, chemically balanced.

Enzymes curated in Swiss-Prot (3 proteins, 2 organisms):
- Penicillium brevicompactum: mpaDE', Cytochrome P450 monooxygenase mpaDE' (A0A0B5KYT4; physiological direction left-to-right; experimental; PMID:31209052); mpaDE, Cytochrome P450 monooxygenase mpaDE (I7LRH3; physiological direction left-to-right; experimental; PMID:22544261)
- Penicillium roqueforti (strain FM164): mpaDE, Cytochrome P450 monooxygenase mpaDE (W6QRN8; physiological direction left-to-right; curator inference; PMID:26751579)

Literature: PMID:22544261, PMID:31209052

These participants make up RHEA:66672: 4,6-dihydroxy-2-(hydroxymethyl)-3-methylbenzoate + H(+) = 5,7-dihydroxy-4-methylphthalide + H2O
